# PPFIBP1
Organism: Homo sapiens
Identifier: Q86W92
Protein name: Liprin-beta-1

Regulation collected from pathway and interaction resources:
- AR (Androgen receptor) regulates transcription of PPFIBP1 [HTRIdb; PMID 20610535]
- E2F4 (Transcription factor E2F4) regulates transcription of PPFIBP1 [HTRIdb; PMID 17531812]
- FOXP3 (Forkhead box protein P3) regulates transcription of PPFIBP1 [HTRIdb; PMID 20554955]
- TP73 (Tumor protein p73) regulates transcription of PPFIBP1 [HTRIdb; PMID 21245298]
- Binding partners, no direction known: PPFIA1 [HPRD, SPIKE; PMID 9624153, 16713569]; S100A4 [BioGRID, HPRD; PMID 11836260]; SFN [IntAct, SPIKE; PMID 15778465, 36931259]; YWHAB [HINT, IntAct, SPIKE; PMID 17353931, 24255178, 33961781, 35271311, 36931259, 17145710]; YWHAE [HINT, IntAct; PMID 35271311, 36931259]; YWHAG [DOMINO, HINT, HPRD, IntAct, SPIKE; PMID 15324660, 17353931, 33961781, 35271311, 36931259, 17145710]; YWHAQ [HINT, IntAct, SPIKE; PMID 15161933, 17353931, 33961781, 35271311, 36931259, 17145710]; YWHAZ [HINT, IntAct, SPIKE; PMID 15161933, 35271311, 36931259]

Intercellular roles and location: intracellular